sulfur disproportionation I (anaerobic)

2 reactions in ModelSEED biochemistry, ordered through shared intermediates.

1. R164-RXN.c (rxn20671): 4 H+ + Sulfite + H2S => 3 H2O + 2 S
2. unnamed reaction (rxn45115): 3 H+ + Sulfite + 2 H2S => 3 H2O + 3 S

Classes: Sulfur Disproportionation; Thiosulfate Disproportionation; Sulfite Oxidation; Chemoautotrophic Energy Metabolism; Sulfur Compound Metabolism; Inorganic Nutrient Metabolism; Generation of Precursor Metabolite and Energy; Degradation/Utilization/Assimilation

Contained in: superpathway of sulfur metabolism (Desulfocapsa sulfoexigens); Other